OptFlux repository model iMA871: Sulfur metabolism
Organism: an organism that the file does not name
8 reactions and 6 genes.

1. Sulfite reductase (1003), EC 1.8.1.2
   Sulfite_H2O3S + 3 NADPH_C21H30N7O17P3 <-> 3 H2O_H2O + H2S_H2S + 3 NADP(+)_C21H28N7O17P3  (cytoplasm)
   Genes: g208898

2. Choline sulphatase (1007), EC 3.1.6.6
   H2O_H2O + Choline sulphate <-> Sulfate_H2O4S + Choline_C5H14NO  (cytoplasm)
   Genes: g55721

3. choline sulfotransferase (1008), EC 2.8.2.6
   3'-Phosphoadenylylsulfate + Choline_C5H14NO <-> Choline sulphate + Adenosine 3',5'-bisphosphate_C10H15N5O10P2  (cytoplasm)

4. 3' - 5' bisphosphate nucleotidase (1009), EC 3.1.3.7
   H2O_H2O + Adenosine 3',5'-bisphosphate_C10H15N5O10P2 -> AMP_C10H14N5O7P + Orthophosphate_H3O4P  (cytoplasm)
   Genes: g208912

5. ATP sulfurylase (1004), EC 2.7.7.4
   Sulfate_H2O4S + ATP_C10H16N5O13P3 -> Adenylylsulfate + Pyrophosphate_H4O7P2  (cytoplasm)
   Genes: g209058

6. Adenylylsulfate kinase (1005), EC 2.7.1.25
   Adenylylsulfate + ATP_C10H16N5O13P3 -> 3'-Phosphoadenylylsulfate + ADP_C10H15N5O10P2  (cytoplasm)
   Genes: g208264

7. PAPS reductase (1006), EC 1.8.4.8
   3'-Phosphoadenylylsulfate + Reduced thioredoxin -> Sulfite_H2O3S + Oxidized thioredoxin + Adenosine 3',5'-bisphosphate_C10H15N5O10P2  (cytoplasm)
   Genes: g56053

8. Sulfur dioxygenase (1010), EC 1.13.11.18
   Sulfite_H2O3S <-> H2O_H2O + Oxygen_O2 + Sulfur_S  (cytoplasm)

Genes: g208898, g56053, g55721, g209058, g208264, g208912